Caption: Proton circuit. UCP1 is inserted in the mitochondrial inner membrane where, also present, is a multienzymatic complex called the respiratory chain made of complexes I to IV. The respiratory chain reoxidizes reduced coenzymes and electrons are driven to oxygen. This oxido-reduction step liberates energy which is used to generate an electrochemical gradient of protons across the inner membrane. This gradient is normally consumed by the ATP-synthase which phosphorylates ADP. UCP1 transports protons passively and makes possible a futile cycle of protons across the inner membrane leading to increased energy expenditure. This schema illustrates the situation encountered in brown adipocytes of mammals where a large amount of respiratory chains as well as a large amount of UCP1 are present. Activation of the futile cycling increases considerably energy expenditure and thus heat production by these thermogenic cells. In other cells where homologs of the UCP1 are expressed at much lower level, this pathway would represent a minor contributor to energy expenditure, but might be of importance to avoid oxidative damage (Figure kindly designed by Frédéric Bouillaud).
Paper: Uncoupling Protein 1 of Brown Adipocytes, the Only Uncoupler: A Historical Perspective. Daniel Ricquier. Front Endocrinol (Lausanne). 2011;2:85. PMC3355862, F2
Pathway figure: Proton circuit
